isoleucine
Type: small molecule
Organism: Homo sapiens
Identifier: CHEBI:24898

Curated causal relations that act on it:
- Multiaminoacyl-tRNA synthetase (complex: EEF1E1, EPRS1, DARS1, IARS1, QARS1, RARS1, MARS1, AIMP1, AIMP2, KARS1, LARS1) down-regulates the quantity of isoleucine (small molecule) by chemical modification.
  Evidence (PMID 28271488; Homo sapiens): Aminoacyl-tRNA synthetases (AARSs) are essential enzymes that specifically aminoacylate one tRNA molecule by the cognate amino acid. In mammals, nine synthetases, those specific for amino acids Arg, Asp, Gln, Glu, Ile, Leu, Lys, Met and Pro, associate into a multi-aminoacyl-tRNA synthetase complex, an association which is believed to play a key role in the cellular organization of translation, but also in the regulation of the translational and nontranslational functions of these enzymes.